Caption: Proposed metabolic pathway of OLEA (M1) with phase I and phase II reactions. The chemical structures of M1 to M11 were identified in the plasma, lumen, and/or ileum samples after the SPIP study. CE: carboxylesterases; AKR: aldo-keto reductases; CYP3A: subfamily of cytochrome P450 enzymes; UGTs: glucuronosyltransferases; COMT: catechol-O-methyltransferase; ALDH: aldehyde dehydrogenase.
Paper: Oleacein Intestinal Permeation and Metabolism in Rats Using an In Situ Perfusion Technique. Anallely López-Yerena, et al. Pharmaceutics. 2021 May;13(5):719. PMC8153610, F2
Pathway figure: Oleacein Intestinal Permeation and Metabolism in Rats Using an In Situ Perfusion Technique
